Pyrimidine metabolism in Ogataea polymorpha
Subsystem of hanpo-GEM, a genome-scale metabolic model of Ogataea polymorpha. It holds 55 reactions and 39 genes.

- ATP [cytoplasm] + H2O [cytoplasm] -> ADP [cytoplasm] + H+ [extracellular] + phosphate [cytoplasm]. ATPase, cytosolic (EC 3.6.1.5, 3.6.3.6), encoded by (OLD_sce_YCR024C-A and OLD_sce_YEL017C-A and Hanpo2_88121) or (OLD_sce_YCR024C-A and OLD_sce_YEL017C-A and Hanpo2_88121) or Hanpo2_39142. PMID 10409709.
- 2 ATP + bicarbonate + H2O + L-glutamine -> 2 ADP + carbamoyl phosphate + 2 H+ + L-glutamate + phosphate in the cytoplasm. carbamoyl-phosphate synthase (glutamine-hydrolysing) (EC 2.1.3.2, 6.3.5.5), encoded by (Hanpo2_102168 or Hanpo2_15212 or Hanpo2_96081) and (Hanpo2_15212 or Hanpo2_96081) and (Hanpo2_102168 or Hanpo2_96081).
- carbamoyl phosphate + L-aspartate -> H+ + N-carbamoyl-L-aspartate + phosphate in the cytoplasm. aspartate carbamoyltransferase (EC 2.1.3.2, 6.3.5.5), encoded by Hanpo2_102168 or Hanpo2_15212 or Hanpo2_96081.
- (S)-dihydroorotate + H2O <-> H+ + N-carbamoyl-L-aspartate in the cytoplasm. dihydroorotase (EC 3.5.2.3), encoded by Hanpo2_87999. PMID 2897615.
- cytidine + GTP -> CMP + GDP + H+ in the cytoplasm. cytidine kinase (GTP) (EC 2.7.1.48), encoded by Hanpo2_81636.
- cytosine + H+ + H2O -> ammonium + uracil in the cytoplasm. cytosine deaminase (EC 3.5.4.1), encoded by Hanpo2_9954.
- PRPP + uracil -> diphosphate + UMP in the cytoplasm. uracil phosphoribosyltransferase (EC 2.4.2.9), encoded by Hanpo2_74751.
- ATP + UMP -> ADP + UDP in the cytoplasm. UMP kinase (EC 2.7.4.14), encoded by Hanpo2_16560.
- dCMP + H+ + H2O <-> ammonium + dUMP in the cytoplasm. dCMP deaminase (EC 3.5.4.12), encoded by Hanpo2_87893.
- 5,10-methylenetetrahydrofolate + dUMP -> dihydrofolic acid + dTMP in the cytoplasm. thymidylate synthase (EC 2.1.1.45), encoded by Hanpo2_92172.
- ATP + dTMP -> ADP + dTDP in the cytoplasm. dTMP kinase (EC 2.7.4.9), encoded by Hanpo2_98412.
- ATP + dTDP -> ADP + dTTP in the cytoplasm. nucleoside diphosphate kinase (EC 2.7.4.6), encoded by Hanpo2_16755.
- ATP + dUMP -> ADP + dUDP in the cytoplasm. uridylate kinase (dUMP) (EC 2.7.4.14), encoded by Hanpo2_16560.
- ATP + dUDP <-> ADP + dUTP in the cytoplasm. nucleoside diphosphate kinase (EC 2.7.4.6), encoded by Hanpo2_16755.
- dUTP + H2O -> diphosphate + dUMP + H+ in the cytoplasm. dUTP diphosphatase (EC 3.6.1.23), encoded by Hanpo2_82677 or OLD_rhto_RHTO_05908.
- (S)-dihydroorotate + fumarate -> orotate + succinate in the cytoplasm. dihydoorotic acid dehydrogenase (EC 1.3.98.1), encoded by Hanpo2_17054.
- diphosphate + orotidine 5'-(dihydrogen phosphate) <-> orotate + PRPP in the cytoplasm. orotate phosphoribosyltransferase (EC 2.4.2.10), encoded by Hanpo2_12267.
- L-allothreonine + NADP(+) <-> H+ + L-2-amino-3-oxobutanoate + NADPH in the cytoplasm. L-allo-threonine dehydrogenase (EC 1.1.1.381), encoded by Hanpo2_10145 or Hanpo2_16782 or Hanpo2_24623 or Hanpo2_50649 or Hanpo2_51399 or Hanpo2_52588 or Hanpo2_83819. PMID 12535615.
- L-serine + NADP(+) -> H+ + L-alpha-formylglycine + NADPH in the cytoplasm. L-serine dehydrogenase (EC 1.1.1.381), encoded by Hanpo2_10145 or Hanpo2_16782 or Hanpo2_24623 or Hanpo2_50649 or Hanpo2_51399 or Hanpo2_52588 or Hanpo2_83819. PMID 12535615.
- ADP + H2O -> AMP + H+ + phosphate in the cytoplasm. nucleoside diphosphatase (EC 3.6.1.5), encoded by Hanpo2_39142. PMID 10409709.
- GDP + H2O -> GMP + H+ + phosphate in the cytoplasm. nucleoside diphosphatase (EC 3.6.1.5), encoded by Hanpo2_39142. PMID 10409709.
- H2O + UDP -> H+ + phosphate + UMP in the cytoplasm. nucleoside diphosphatase (EC 3.6.1.5), encoded by Hanpo2_39142. PMID 10409709.
- ATP + GDP -> ADP + GTP in the cytoplasm. nucleoside diphosphate kinase (EC 2.7.4.6), encoded by Hanpo2_16755.
- ATP + dIDP <-> ADP + dITP in the cytoplasm. nucleoside diphosphate kinase (EC 2.7.4.6), encoded by Hanpo2_16755.
- GTP + H2O -> GDP + H+ + phosphate in the cytoplasm. nucleoside triphosphatase (EC 3.6.1.5), encoded by Hanpo2_15744 or Hanpo2_16286 or Hanpo2_16429 or Hanpo2_22788 or Hanpo2_39142. PMID 10409709.
- ATP + UDP -> ADP + UTP in the cytoplasm. nucleoside-diphosphate kinase (ATP:UDP) (EC 2.7.4.6), encoded by Hanpo2_16755.
- ATP + H2O + L-glutamine + UTP -> ADP + CTP + 2 H+ + L-glutamate + phosphate in the cytoplasm. CTP synthase (glutamine) (EC 6.3.4.2), encoded by Hanpo2_15665.
- CTP + H2O -> CDP + H+ + phosphate in the cytoplasm. nucleoside triphosphatase (EC 3.6.1.5), encoded by Hanpo2_39142.
- CDP + H2O -> CMP + H+ + phosphate in the cytoplasm. nucleoside diphosphatase (EC 3.6.1.5), encoded by Hanpo2_39142.
- ATP + CDP -> ADP + CTP in the cytoplasm. nucleoside diphosphate kinase (EC 2.7.4.6), encoded by Hanpo2_16755.
- CDP + TRX1 -> dCDP + H2O + TRX1 disulphide in the cytoplasm. ribonucleotide reductase (EC 1.17.4.1), encoded by Hanpo2_16176 or Hanpo2_16630 or Hanpo2_75480.
- ATP + dCDP -> ADP + dCTP in the cytoplasm. nucleoside diphosphate kinase (EC 2.7.4.6), encoded by Hanpo2_16755.
- dCTP + H+ + H2O -> ammonium + dUTP in the cytoplasm. dCTP deaminase (EC 3.5.4.12), encoded by Hanpo2_87893.
- ammonium + ATP + UTP -> ADP + CTP + 2 H+ + phosphate in the cytoplasm. CTP synthase (NH3) (EC 6.3.4.2), encoded by Hanpo2_15665.
- H2O + UTP -> H+ + phosphate + UDP in the cytoplasm. nucleoside triphosphatase (EC 3.6.1.5), encoded by Hanpo2_39142. PMID 10409709.
- H+ + orotidine 5'-(dihydrogen phosphate) -> CO2 + UMP in the cytoplasm. orotidine-5'-phosphate decarboxylase (EC 4.1.1.23), encoded by Hanpo2_17222.
- nicotinamide ribose + phosphate -> alpha-D-ribose 1-phosphate(2-) + H+ + nicotinamide in the cytoplasm. purine-nucleoside phosphorylase (EC 2.4.2.1, 2.4.2.28, 3.2.2.3), encoded by Hanpo2_95162 and Hanpo2_15059 and Hanpo2_76560. PMID 17482543.
- guanosine + phosphate <-> alpha-D-ribose 1-phosphate(2-) + guanine in the cytoplasm. guanosine phosphorylase (EC 2.4.2.1), encoded by Hanpo2_76560. PMID 23670538.
- inosine + phosphate <-> alpha-D-ribose 1-phosphate(2-) + hypoxanthine in the cytoplasm. inosine phosphorylase (EC 2.4.2.1), encoded by Hanpo2_76560. PMID 23670538.
- guanosine + phosphate <-> alpha-D-ribose 1-phosphate(2-) + guanine in the mitochondrion. guanosine phosphorylase (EC 2.4.2.1), encoded by Hanpo2_76560. PMID 23670538.
- ADP + TRX1 -> dADP + H2O + TRX1 disulphide in the cytoplasm. ribonucleotide reductase (EC 1.17.4.1), encoded by Hanpo2_16176 or Hanpo2_16630 or Hanpo2_75480.
- ATP + dADP -> ADP + dATP in the cytoplasm. nucleoside diphosphate kinase (EC 2.7.4.6), encoded by Hanpo2_16755.
- ADP + TRX1 -> dADP + H2O + TRX1 disulphide in the nucleus. ribonucleotide reductase (EC 1.17.4.1), encoded by Hanpo2_16176 or Hanpo2_16630 or Hanpo2_75480.
- CDP + TRX1 -> dCDP + H2O + TRX1 disulphide in the nucleus. ribonucleotide reductase (EC 1.17.4.1), encoded by Hanpo2_16176 or Hanpo2_16630 or Hanpo2_75480.
- GDP + TRX1 -> dGDP + H2O + TRX1 disulphide in the cytoplasm. ribonucleotide reductase (EC 1.17.4.1), encoded by Hanpo2_16176 or Hanpo2_16630 or Hanpo2_75480.
- ATP + dGDP -> ADP + dGTP in the cytoplasm. nucleoside diphosphate kinase (EC 2.7.4.6), encoded by Hanpo2_16755.
- GDP + TRX1 -> dGDP + H2O + TRX1 disulphide in the nucleus. ribonucleotide reductase (EC 1.17.4.1), encoded by Hanpo2_16176 or Hanpo2_16630 or Hanpo2_75480.
- ATP + UMP -> ADP + UDP in the nucleus. UMP kinase (EC 2.7.4.14), encoded by Hanpo2_16560.
- ATP + uridine -> ADP + H+ + UMP in the cytoplasm. uridine kinase (ATP:uridine) (EC 2.7.1.48), encoded by Hanpo2_81636.
- GTP + uridine -> GDP + H+ + UMP in the cytoplasm. uridine kinase (GTP:uridine) (EC 2.7.1.48), encoded by Hanpo2_81636.
- ATP + dUMP -> ADP + dUDP in the nucleus. uridylate kinase (dUMP) (EC 2.7.4.14), encoded by Hanpo2_16560.
- H2O + uridine -> D-ribose + uracil in the cytoplasm. uridine hydrolase (EC 3.2.2.3), encoded by Hanpo2_95162. PMID 23670538.
- H2O + IDP -> H+ + IMP + phosphate in the cytoplasm. nucleoside diphosphatase (EC 3.6.1.5), encoded by Hanpo2_39142.
- ATP + IDP -> ADP + ITP in the cytoplasm. nucleoside diphosphate kinase (EC 2.7.4.6), encoded by Hanpo2_16755.
- H2O + ITP -> H+ + IDP + phosphate in the cytoplasm. nucleoside triphosphatase (EC 3.6.1.5), encoded by Hanpo2_39142.